EC 1.1.1.81: hydroxypyruvate reductase (BRENDA) (part 3 of 3)
Reaction: D-glycerate + NAD(P)+ = Hydroxypyruvate + NAD(P)H + H+

Timm, S.; Florian, A.; Jahnke, K.; Nunes-Nesi, A.; Fernie, A.R.; Bauwe, H. The hydroxypyruvate-reducing system in Arabidopsis multiple enzymes for the same end (2011), Plant Physiol., 155, 694-705 .
Organisms: Arabidopsis thaliana, Arabidopsis thaliana Col-0
Protein: HPR2 (Q9CA90), HPR3 (Q9LE33) [Arabidopsis thaliana, Arabidopsis thaliana Col-0]
Natural substrates and products: hydroxypyruvate + NADPH + H+ <=> D-glycerate + NADP+ [Arabidopsis thaliana, Arabidopsis thaliana Col-0]
Substrates and products: the enzyme also has glyoxylate reductase (NADP+) activity (EC 1.1.1.79) [Arabidopsis thaliana, Arabidopsis thaliana Col-0]
Cofactors: NADP+ [Arabidopsis thaliana]; NADPH [Arabidopsis thaliana]
Inhibitors (-): oxalate (strong inhibition) [Arabidopsis thaliana]
Function: malfunction (deletion of HPR3 results in slightly altered leaf concentrations of the photorespiratory intermediates HP, glycerate, and glycine, indicating a disrupted photorespiratory flux, but not in visible alteration of the phenotype. The combined deletion of HPR1, HPR2, and HPR3 causes increased growth retardation, decreased photochemical efficiency, and reduced oxygen-dependent gas exchange in comparison with the hpr1xhpr2 double mutant. HPR mutants show impaired growth and contain less chlorophyll, phenotypes, detailed overview) [Arabidopsis thaliana]; malfunction (deletion of photorespiratory enzymes typically leads to a strong air sensitivity of the respective mutants, which can be fully recovered by elevated-CO2 conditions. While this is a distinctive feature of most photorespiratory mutants, Arabidopsis thaliana HPR1 knockout mutants grow nearly normally in ambient air with moderate photoperiods and show only minor changes in photosynthetic and metabolic parameters under these conditions. The additional deletion of the cytosolic HPR2 distinctly elevates the oxygen sensitivity, but this hpr1xhpr2 double mutant can still survive long-term exposure to ambient air) [Arabidopsis thaliana]; physiological function (HPR3 is the third enzyme in Arabidopsis (Arabidopsis thaliana), which also reduces 4-hydroxypyruvate (HP) to glycerate and shows even more activity with glyoxylate, a more upstream intermediate of the photorespiratory cycle. In silico analysis and proteomic studies target HPR3 to the chloroplast, the enzyme might provide a compensatory bypass for the reduction of HP and glyoxylate within this compartment) [Arabidopsis thaliana]
Localisation: chloroplast [Arabidopsis thaliana]; cytosol [Arabidopsis thaliana]
Variants: deletion of HPR3 by T-DNA insertion mutagenesis resulting in slightly altered leaf concentrations of the photorespiratory intermediates HP, glycerate, and glycine, indicating a disrupted photorespiratory flux, but not in visible alteration of the phenotype. The combined deletion of HPR1, HPR2, and HPR3 causes increased growth retardation, decreased photochemical efficiency, and reduced oxygen-dependent gas exchange in comparison with the hpr1xhpr2 double mutant. Generation of two independent T-DNA insertion lines for the gene At1g12550, i.e. hpr3-1 and hpr3-2 [Arabidopsis thaliana]; generation of Arabidopsis thaliana HPR1 knockout mutants, which grow nearly normally in ambient air with moderate photoperiods and show only minor changes in photosynthetic and metabolic parameters under these conditions. The additional deletion of the cytosolic HPR2 distinctly elevates the oxygen sensitivity, but this hpr1xhpr2 double mutant can still survive long-term exposure to ambient air [Arabidopsis thaliana]
Cloning: gene HPR3, At1g12550, genetic structure and RT-PCR expression analysis [Arabidopsis thaliana]
Names used: At1g12550 [Arabidopsis thaliana]; HPR2 [Arabidopsis thaliana]; HPR3 [Arabidopsis thaliana]